(3beta,5alpha,11beta,17beta)-9-Fluoro-17-methylandrostane-3,11,17-triol
KEGG compound C14883
Also called: 9-Fluoro-17alpha-methyl-5alpha-androstane-3beta,11beta,17-triol

Properties:
Formula: C20H33FO3
Exact mass: 340.2414
Mol weight: 340.47

Cross-references:
PubChem: 17395881
ChEBI: 79410
NIKKAJI: J2.789.794K
